UMP biosynthesis via de novo pathway in Corynebacterium jeikeium (strain K411)

Class: Pyrimidine metabolism

Sub-pathway: (S)-dihydroorotate from bicarbonate
Step 2 of 3: Aspartate carbamoyltransferase catalytic subunit, gene pyrB (jk1025), UniProt Q4JVG8, EC 2.1.3.2
  carbamoyl phosphate + L-aspartate = N-carbamoyl-L-aspartate + phosphate + H(+) [RHEA:20013]
  Function: Catalyzes the condensation of carbamoyl phosphate and aspartate to form carbamoyl aspartate and inorganic phosphate, the committed step in the de novo pyrimidine nucleotide biosynthesis pathway.
  Evidence for the pathway: by sequence model
